N-Acetylcysteinamide
Rattus norvegicus, Comparative Toxicogenomics Database, MeSH C487056

Interactions in context:
- N-Acetylcysteinamide inhibits the reaction [Cisplatin results in increased phosphorylation of MAPK8 protein] (PMID 15147517)
- N-Acetylcysteinamide inhibits the reaction [Cisplatin results in increased phosphorylation of MAPK9 protein] (PMID 15147517)
